Organism: Pseudomonas aeruginosa PAO1
Location: Cytoplasmic
General function: oxidation-reduction process
Specific function: electron carrier activity, iron-sulfur cluster binding, oxidoreductase activity, metal ion binding

Gene Ontology:
Function: electron carrier activity; iron-sulfur cluster binding; oxidoreductase activity; metal ion binding
Process: oxidation-reduction process

Protein: hypothetical protein (PA4620)